ZDB-PUB-171117-6 / ZDB-PUB-171117-7
GO-CAM causal activity model. Organism: Danio rerio.
Gene products: gdf3

Steps, upstream to downstream:
1. activity of gdf3 [mutant phenotype: PMID 29140249]
   is causally upstream of or within axis specification [mutant phenotype: PMID 29140249]

2. activity of gdf3 [mutant phenotype: PMID 29140250]
   is causally upstream of or within, negative effect (-) step 3 (BMP signaling pathway) [mutant phenotype: PMID 29140250]

3. BMP signaling pathway
   occurs in: ventral mesoderm [PMID 29140250]

4. activity of gdf3 [mutant phenotype: PMID 29140250]
   is causally upstream of or within left/right pattern formation [mutant phenotype: PMID 29140250]

5. activity of gdf3 [mutant phenotype: PMID 29140250]
   is causally upstream of or within, positive effect (+) step 6 (nodal signaling pathway) [mutant phenotype: PMID 29140250]

6. nodal signaling pathway
   part of: mesoderm formation [PMID 29140250]

7. activity of gdf3 [mutant phenotype: PMID 29140250]
   is causally upstream of or within, positive effect (+) step 8 (nodal signaling pathway) [mutant phenotype: PMID 29140250]

8. nodal signaling pathway
   part of: endoderm formation [PMID 29140250]
Other statements:
- nodal signaling pathway (part of axis specification) [mutant phenotype: PMID 29140249]